Schematic representation of cellular mechanisms possibly implicated in miRNA dysregulation in prion diseases
MicroRNA Alterations in the Brain and Body Fluids of Humans and Animal Prion Disease Models: Current Status and Perspectives. Eirini Kanata, et al. Front Aging Neurosci. 2018;10:220. PMC6064744, F2

Schematic representation of cellular mechanisms possibly implicated in miRNA dysregulation in prion diseases. The canonical miRNA biogenesis and function pathway is indicated in green boxes. Mechanisms possibly contributing to miRNA dyregulation in prion diseases are indicated with dashed red lines. miRNA genes, residing in exonic, intronic or intergenic regions, are transcribed by RNA polymerase II or III (1). Altered miRNA gene transcription rate may impact miRNA levels. This can be associated to altered (≠) abundance of Transciption Factors (TF) inducing miRNA gene expression (e.g., STAT3), and/or to Single Nucleotide Variants (SNPs) residing within miRNA-gene promoter regions (e.g., rs57095329, illustrated as solid red line). Upon transcription, pri-miRNAs’ flanking sequences are removed by the microprossesor complex, containing Drosha and DGCR8 (2). This processing generates pre-miRNA stem-loop structures (3). Pre-miRNAs are exported into the cytoplasm through Exportin5 (EXPO5). Dicer removes the pre-miRNA loop, generating a miRNA duplex (4). SNPs in miRNA genes may interfere with pri- and/or pre-miRNAs processing by Drosha/DGCR8 (2) and Dicer (4) respectively. RNA editing, mediated by ADARs and/or APOBEC1, may occur in pri- and/or pre-miRNAs, introducing Single Nucleotide Variants (SNVs) with the potential to affect miRNA maturation (2, 4). Reduced Drosha, DGCR8 and Dicer levels, reported in human prion diseases, may impact miRNA maturation (2, 4). Following Dicer processing, the miRNA duplex is loaded from the RISC-loading complex (RLC) onto RISC. Ago proteins, are core components of RISC, forming the active functional unit of the miRNA-mediated gene regulation (5). Abnormal subcellular localization of Ago proteins, reported in sCJD, may affect miRNA machinery (5). PrPC-Ago interactions, which stabilize RISC, may be affected by PrPSc presence. Similarly, PrPSc could possibly impact PrPC-Dicer interactions and thus miRNA maturation and function. Incorporated into the RISC complex, miRNAs promote either translational repression or mRNA degradation, according to sequence complementary (5). SNPs in miRNA seed sequences and/or RNA editing events possibly occurring within miRNA seed sequences may impact miRNA-target mRNA interactions and even redirect miRNAs in new targets (5).

Candidate Homo sapiens genes, from OCR of the figure and alias matching: TF, ADAR, APOBEC1, DROSHA
